10-carboxymethyl-9-acridanone
Homo sapiens, Comparative Toxicogenomics Database, MeSH C026430

10-carboxymethyl-9-acridanone affects the activity of protein:
- TP53 (PMID 35435491)

10-carboxymethyl-9-acridanone metabolite affects the activity of protein:
- TP53 (PMID 35435491)
